triforine
Mus musculus, Comparative Toxicogenomics Database, MeSH C012591

Interactions in context:
- triforine binds to and results in increased activity of NR1I2 protein (PMID 21115097)
